Reaction: 2 Protoporphyrin + 6 H2O = 2 protoporphyrinogen IX + 3 O2
Mass and charge balanced.
Compounds:
- Protoporphyrin (MNXM1364477; seedM:cpd01476), C34H32N4O4, charge -2, SMILES C=CC1=C2/C=C3NC(=C\C4=N/C(=C\C5=N/C(=C\C(=C1C)N2)C(C)=C5CCC(=O)[O-])C(CCC(=O)[O-])=C4C)\C(C=C)=C\3C
- H2O (WATER; mnx:WATER), H2O, charge 0, SMILES [H]O[H]
- protoporphyrinogen IX (MNXM351; chebi:57307), C34H38N4O4, charge -2, SMILES C=CC1=C2CC3=C(C)C(C=C)=C(CC4=C(C)C(CCC(=O)[O-])=C(CC5=C(CCC(=O)[O-])C(C)=C(CC(=C1C)N2)N5)N4)N3
- O2 (MNXM735438; chebi:15379), O2, charge 0, SMILES O=O

The same reaction in each source database:
- ModelSEED: 3 O2 + 2 ProtoporphyrinogenIX = 6 H2O + 2 Protoporphyrin
- ModelSEED: 1.5 O2 + ProtoporphyrinogenIX = 3 H2O + Protoporphyrin

Names: protoporphyrinogen-IX:oxygen oxidoreductase; HemG; HemY; PPO; Protoporphyrinogen-IX:oxygen oxidoreductase; Protox; R03222; protoporphyrinogen IX oxidase; protoporphyrinogen oxidase; protoporphyrinogen oxidase (PPOX); protoporphyrinogenase; protoporphyrinogen oxidase (aerobic); PPPGO; protoporphyrinogenoxidase-aerobic; protoporphyrinogen oxidase, mitochondrial; PPPGOm; R_R03222_c
EC numbers: 1.3.3.4 (protoporphyrinogen oxidase)
Source identifiers: ModelSEED rxn02304, ModelSEED rxn09179, ModelSEED rxn30422, ModelSEED rxn31241
MetaNetX MNXR197743
